Kinetic measurements of one enzymatic reaction
Capra hircus: aldehyde dehydrogenase (NAD+) (EC 1.2.1.3). Source: Oxidation of lactaldehyde by cytosolic aldehyde dehydrogenase and inhibition of cytosolic and mitochondrial aldehyde dehydrogenase by metabolites (PMID 6487654).
  forward direction; tissue liver; pH 9; Km(L-Lactaldehyde) 3.3e-05 M
  forward direction; tissue liver; pH 7.4; Km(L-Lactaldehyde) 9e-05 M
Escherichia coli: lactaldehyde dehydrogenase (EC 1.2.1.22), aldA (P25553). Source: Involvement of lactaldehyde dehydrogenase in several metabolic pathways of Escherichia coli K12 (PMID 3308886).
  forward direction; rate law Michaelis-Menten; pH 9.5, 25 °C; Vmax/Km(L-Lactaldehyde) 3.167 l g^-1 s^-1, concentration(L-Lactaldehyde) 1.5e-05 to 0.0001 M, concentration(NAD+) 0.0025 M, Vmax 0.0001333 mol s^-1 g^-1, Km(L-Lactaldehyde) 4e-05 M
  forward direction; rate law Michaelis-Menten; pH 9.5, 25 °C; Vmax 0.0001333 mol s^-1 g^-1, concentration(NAD+) 5e-05 to 0.0005 M, Km(NAD+) 0.00012 M, concentration(L-Lactaldehyde) 0.0001 M
Escherichia coli: lactaldehyde dehydrogenase (EC 1.2.1.22), aldA (P25553). Source: Purification and properties of lactaldehyde dehydrogenase from Escherichia coli (PMID 4310089).
  forward direction; activated by Reduced glutathione; rate law Michaelis-Menten; pH 10.5; concentration(NAD+) 0.00066 M, Vmax 8.5e-05 katal g^-1, Km(L-Lactaldehyde) 0.01 M, concentration(Reduced glutathione) 0.001 M, concentration(L-Lactaldehyde) 0 to 0.02 M
  forward direction; activated by Reduced glutathione; rate law Michaelis-Menten; pH 10.5; concentration(NAD+) 0 to 0.00066 M, Vmax 8.5e-05 katal g^-1, concentration(Reduced glutathione) 0.001 M, Km(NAD+) 0.0001 M, concentration(L-Lactaldehyde) 0.02 M
Saccharomyces cerevisiae: lactaldehyde dehydrogenase (EC 1.2.1.22). Source: Metabolism of 2-oxoaldehydes in yeasts. Purification and characterization of lactaldehyde dehydrogenase from Saccharomyces cerevisiae (PMID 3908097).
  forward direction; rate law Michaelis-Menten; pH 6.5, 25 °C; Km(L-Lactaldehyde) 0.01 M, concentration(NAD+) 0.005 M, concentration(L-Lactaldehyde) 0.00029 to 0.01 M
  forward direction; rate law Michaelis-Menten; pH 6.5, 25 °C; concentration(NAD+) 0.0004 to 0.004 M, concentration(L-Lactaldehyde) 0.0043 M, Km(NAD+) 0.0029 M

Reaction: NAD+ + H2O + L-Lactaldehyde <-> NADH + H+ + L-Lactate (SABIO-RK)